Organism: Homo sapiens

Components:
1. MVP (Major vault protein, UniProt Q14764), 78 copies
2. TEP1 (Telomerase protein component 1, UniProt Q99973)
3. PARP4 (Protein mono-ADP-ribosyltransferase PARP4, UniProt Q9UKK3)
4. RNA URS0000000A8C_9606
5. RNA URS000058CD99_9606
6. RNA URS00005CCF67_9606
7. RNA URS0000A76E3A_9606

hu.MAP: huMAP3_04199.1
Evidence: biological system reconstruction evidence based on inference from background scientific knowledge used in manual assertion (ECO:0005547)
References: PMID 37692527, PMID 33572350, PMID 38612882, PMID 10864046

Complex: Vault ribonucleoprotein complex
Complex Portal accession: CPX-10181

May act to facilitate protein exchange between the cytoplasm and nucleus. Rapidly redistributed in response to external stimuli or stress. The VTRNA-1 locus contains the genetic information for three vault RNAs (vtRNA1-1, vtRNA1-2, and vtRNA1-3). vtRNA1-1 is involved in the regulation of apoptosis and autophagy and associated with homeostasis. vtRNA1-2 is localized predominantly in the nucleus and may regulate expression of cell membrane proteins. vtRNA1-3 has been linked to multi-drug resistance.

Properties: Major vault protein (MVP) assembly generates a barrel-like structure formed by two symmetrical cup-like halves consisting of 39 MVP copies, each half displaying a bulging cap at the top and generating an invaginating waist where they contact each other. This encloses a large internal cavity. The molecular mass of the nanoparticle is approximately 13 MDa and the size 72.5 × 41 × 41 nm. There are about 9 copies of PARP4 per vault which may act to ADP-ribosylate itself and MVP. TEP1 binds to the vtRNAs and both bind to the interior of vaults at their caps.

Gene Ontology: ribonucleoprotein complex (GO:1990904); protein transport (GO:0015031)